CDKN1A (cyclin-dependent kinase inhibitor 1A (p21, Cip1))
Signalling relations curated in SPIKE. Organism: Homo sapiens.

Member of: cyclin D1*/CDK4/CDKN1A (complex); cyclin D1*/CDK6/CDKN1A (complex)
Upstream: MYC-MAX-MIZ1 inhibits (-) CDKN1A by transcription regulation [Brenner 2005, PMID 15616584]
Upstream: AKT2 inhibits (-) CDKN1A by phosphorylation [Xia 2011, PMID 21933447]
Upstream: AKT2 activates (+) CDKN1A by phosphorylation. p21 is a major target in the differential effects of Akt isoforms, with endogenous Akt2 and not Akt1 binding p21 in the nucleus and increasing its level. Accordingly, Akt2 knockdown cells, and not Akt1 knockdown cells, showed reduced levels of p21 [Xia 2011, PMID 21933447] [Heron-Milhavet 2006, PMID 16982699]
Upstream: FOXO1 activates (+) CDKN1A by transcription regulation [Seoane 2004, PMID 15084259]
Upstream: mir-17 inhibits (-) CDKN1A [Petrocca 2008, PMID 18328430] [Ivanovska 2008, PMID 18212054]
Upstream: MIR17 inhibits (-) CDKN1A. phenotypic analysis of target gene [Braun 2008, PMID 19074875] [Doebele 2010, PMID 20299512] [Wan 2011, PMID 21741842]
Upstream: AKT1 activates (+) CDKN1A by phosphorylation. Phosphorylation at T145 is catalyzed by the protein serine/threonine kinase Akt16775416 Generated from Curie catalysis re604_c_s418 and reaction (re604) [Xia 2011, PMID 21933447] [Li 2002, PMID 11756412] [Altomare 2005, PMID 16288292]
Upstream: E2F1 activates (+) CDKN1A by transcription regulation. Generated from Curie catalysis cre926 and reaction ()
Elevated production of the locus product ARF [Calzone 2008, PMID 18319725]
Upstream: MIR93 inhibits (-) CDKN1A. quantitative RT-PCR [Kan 2009, PMID 19422085] [Braun 2008, PMID 19074875] [Wan 2011, PMID 21741842]
Upstream: STAT1 activates (+) CDKN1A by transcription regulation [Youlyouz-Marfak 2008, PMID 17992189]
Upstream: MYC-Miz1 inhibits (-) CDKN1A by transcription regulation [Vousden 2002, PMID 12450789] [Erol 2011, PMID 21144894]
Upstream: DAPK3 activates (+) CDKN1A by phosphorylation. phosphorylation increases protein half life [Burch 2004, PMID 15001356]
Upstream: AKT1 inhibits (-) CDKN1A by phosphorylation [Fujita 2002, PMID 12042314] [Zhou 2001, PMID 11231573]
Upstream: MIR106B inhibits (-) CDKN1A. Luciferase activity assay [Wan 2011, PMID 21741842] [Braun 2008, PMID 19074875] [Kan 2009, PMID 19422085]
Upstream: E2F3 activates (+) CDKN1A by transcription regulation. Generated from Curie catalysis cre1059 and reaction () [Calzone 2008, PMID 18319725]
Upstream: MIR192 inhibits (-) CDKN1A by mrna stability [Braun 2008, PMID 19074875] [Wan 2011, PMID 21741842]
Upstream: MIR215 inhibits (-) CDKN1A by mrna stability [Braun 2008, PMID 19074875] [Wan 2011, PMID 21741842]
Upstream: MIR106A inhibits (-) CDKN1A by mrna stability [Wan 2011, PMID 21741842] [Braun 2008, PMID 19074875]
Upstream: MIR20A inhibits (-) CDKN1A by mrna stability [Wan 2011, PMID 21741842] [Braun 2008, PMID 19074875]
Upstream: MIR20B inhibits (-) CDKN1A by mrna stability [Braun 2008, PMID 19074875] [Wan 2011, PMID 21741842]
Upstream: MIR34A inhibits (-) CDKN1A by mrna stability [Braun 2008, PMID 19074875] [Wan 2011, PMID 21741842]
Upstream: ZBTB17 activates (+) CDKN1A by transcription regulation [Phan 2007, PMID 17828269]
Upstream: CDT2-CUL4A inhibits (-) CDKN1A by ubiquitination [Abbas 2008, PMID 18794347]
Upstream: DDB2 inhibits (-) CDKN1A by ubiquitination [Wang 2006, PMID 16678110]
Upstream: ZBTB4 inhibits (-) CDKN1A by transcription regulation [Weber 2008, PMID 18451802]
Upstream: TP53 regulates (effect not stated) CDKN1A by transcription regulation. Extracted automatically from Kegg XML filespath:hsa04110
Upstream: Foxos activates (+) CDKN1A by transcription regulation [van der Horst 2007, PMID 17522590] [Erol 2011, PMID 21144894]
Upstream: ING1 activates (+) CDKN1A [Gong 2006, PMID 16581770]
Upstream: COP9 inhibits (-) CDKN1A. COP9 inactivates the oncosuppressor protein p27Kip1, by exporting it from the nucleus, and promotes ubiquitin-dependent degradation of p53. [Richardson 2005, PMID 16380502]
Upstream: EP400 inhibits (-) CDKN1A by transcription regulation [Gevry 2007, PMID 17671089] [Mattera 2010, PMID 20548951]
Upstream: FOXP1 regulates (effect not stated) CDKN1A by transcription regulation [Jepsen 2008, PMID 18347093]
Upstream: MYC inhibits (-) CDKN1A by transcription regulation [Vaque 2005, PMID 15528212] [Claassen 2000, PMID 10920185]
Upstream: HIF-1 activates (+) CDKN1A by transcription regulation [Hirota 2002, PMID 14517667]
Upstream: ELAVL1 activates (+) CDKN1A by mrna stability [Zhao 2008, PMID 18519672] [Lafarga 2009, PMID 19528229]
Upstream: SMARCA4 activates (+) CDKN1A by transcription regulation [Gong 2008, PMID 18414052]
Upstream: SWI/SNF activates (+) CDKN1A by transcription regulation [Gong 2008, PMID 18414052]
Upstream: SCF-SKP2 inhibits (-) CDKN1A by ubiquitination [Hannah 2009, PMID 19231300]
Upstream: DDB1-CUL4A inhibits (-) CDKN1A by ubiquitination [Hannah 2009, PMID 19231300]
Upstream: PCNA activates (+) the regulation of CDKN1A by DDB1-CUL4A by physical interaction, acting on CDKN1A [Hannah 2009, PMID 19231300]
Upstream: GFI1B inhibits (-) CDKN1A by transcription regulation [McGhee 2003, PMID 12874834]
Upstream: CK2 regulates (effect not stated) CDKN1A by phosphorylation [Romero-Oliva 2001, PMID 11255227]
Upstream: HDAC4 inhibits (-) CDKN1A by transcription regulation [Mottet 2009, PMID 18850004] [Wilson 2008, PMID 18632985]
Upstream: HDAC3 inhibits (-) CDKN1A by transcription regulation [Wilson 2006, PMID 16533812]
Upstream: SP1 activates (+) CDKN1A by transcription regulation. synergism with p53 [Moon 2006, PMID 17026958]
Upstream: AR activates (+) CDKN1A by transcription regulation [Lu 1999, PMID 10076995]
Upstream: PSME3 inhibits (-) CDKN1A [Pollice 2008, PMID 18805416]
Upstream: TP53 activates (+) CDKN1A by transcription regulation [Lohr 2003, PMID 12748190] [Barsotti 2009, PMID 19749794] [Xia 2011, PMID 21163364]
Upstream: NEUROD1 activates (+) CDKN1A by transcription regulation [Jung 2005, PMID 16251211]
Upstream: FOXM1 regulates (effect not stated) CDKN1A by transcription regulation [Wang 2001, PMID 11391529] [Wang 2005, PMID 16314512] [Wang 2002, PMID 12482952]
Upstream: MIR17HG inhibits (-) CDKN1A by mrna stability [Wong 2010, PMID 20406979]
Upstream: PCNA activates (+) CDKN1A by physical interaction. Disturbamce of CDKM1A degradation [Savio 2009, PMID 19321391]
Upstream: HNF4A regulates (effect not stated) CDKN1A by transcription regulation [Grigo 2008, PMID 18163890]
Upstream: FOXO3 activates (+) CDKN1A by transcription regulation [Seoane 2004, PMID 15084259]
Upstream: AP-1_I inhibits (-) CDKN1A by transcription regulation [Shaulian 2000, PMID 11136975]
Upstream: TRIM28 inhibits (-) CDKN1A by transcription regulation [Li 2007, PMID 17942393]
Upstream: PPARG activates (+) CDKN1A by transcription regulation [Han 2004, PMID 15041706]
Upstream: HNRNPK activates (+) CDKN1A by transcription regulation [Moumen 2005, PMID 16360036]
Upstream: NFIA regulates (effect not stated) CDKN1A by transcription regulation [Ouellet 2006, PMID 17130157]
Upstream: EGR1 activates (+) CDKN1A by transcription regulation [Ragione FD 2003, PMID 12690110]
Upstream: TWIST1 regulates (effect not stated) CDKN1A by transcription regulation [Stasinopoulos 2005, PMID 15545268]
Downstream: CDKN1A inhibits (-) CycB-Cdc2 by physical interaction, acting on CDK1 [Castedo 2004, PMID 15077146]
Downstream: CDKN1A inhibits (-) Cell-cycle progression [Abukhdeir 2008, PMID 18590585]
Downstream: CDKN1A inhibits (-) CycE-Cdk2 by physical interaction, acting on CDK2 [Stewart 1999, PMID 9858545]
Downstream: CDKN1A inhibits (-) the regulation of EP300 by PCNA by physical interaction, acting on PCNA [Cazzalini 2008, PMID 18263614]
Downstream: CDKN1A inhibits (-) the regulation of Damage processing by POLK by dephosphorylation, acting on POLK [Avkin 2006, PMID 16678112]
Downstream: CDKN1A inhibits (-) FEN1 by physical interaction [Fortini 2007, PMID 17129767]
Downstream: CDKN1A inhibits (-) PCNA by physical interaction [Fortini 2007, PMID 17129767]
Downstream: CDKN1A inhibits (-) CycA-Cdk2 by physical interaction [Zheleva 2002, PMID 12383116]
Downstream: CDKN1A inhibits (-) CCND3 by physical interaction [Schmider-Ross 2006, PMID 16328436]
Interacts with: CSNK2B (IP) [PMID 16713569]; RAB1A (IP) [PMID 16169070]; PSMA3 (IP) [PMID 16713569]; PPP3CA [PMID 15890360]; POLD2 (IP) [PMID 16189514]; CDK6 (IP) [PMID 15232106, 16713569]; CCNB2 (Y2H) [PMID 15232106, 17145710]; CDC5L (IP) [PMID 15232106, 16189514]; CCNA1 (IP) [PMID 15232106, 16189514]; RPS27A [PMID 17662948]; CDC6 (Y2H) [PMID 15232106, 17145710]; CCNB1 [PMID 15251430]; Cell cycle progress [PMID 18441595]; CCND2 (IP) [PMID 16189514, 16765349]; TTLL5 (IP) [PMID 16169070]; CDKN1B (IP) [PMID 16189514]; CDKN2D [PMID 17287518]; CCNE2 (Y2H) [PMID 17145710]; HAUS1 (IP) [PMID 15232106, 16189514]; CDK4 (IP) [PMID 9106657, 15232106, 16189514]; NMRK2 (IP) [PMID 16169070]; CCND1 (Y2H) [PMID 9106657, 15232106, 17145710]; GMNN (IP) [PMID 15232106, 16189514]; TP53 [PMID 16616141]; CDC7 (Y2H) [PMID 15232106, 17145710]
Interacts with: TK1 (IP) [PMID 16189514]; GADD45G (IP) [PMID 16189514]; TSG101 (IP) [PMID 16189514]; MCM10 (IP) [PMID 15232106, 16189514]; TEX11 (IP) [PMID 16713569]; SKP1 (IP) [PMID 16376880]; SKP2 (IP) [PMID 16376880]; CDK14 (Y2H) [PMID 17517622]; STAT3 (IP) [PMID 16189514]; CCND3 (IP) [PMID 15232106, 16189514]; PCNA (IP) [PMID 16189514, 16616141]; RACK1 (IP) [PMID 16169070]; CCDC85B (Y2H) [PMID 16189514]; CDK2 (IP) [PMID 9284049, 12144826, 16189514]; CCNE1 (Y2H) [PMID 8756624, 16765349, 17145710]; HDAC11 (IP) [PMID 16169070]; SET (IP) [PMID 16189514]; GADD45A (IP) [PMID 16189514]; CDC45 (IP) [PMID 15232106, 16189514]; SLC25A11 (IP) [PMID 16169070]; GET4 (IP) [PMID 16169070]